Caption: Network representation of the signaling pathway with CatSper channel as the only source of intracellular Ca 2+ concentration. Notice the absence of the LVA and HVA channels previously depicted in Fig. . Also note the new direct link between pH, voltage and Ca 2+ node with the CatSper channel, highlighted with bold arrows. This network constitutes Model-III.
Paper: Network model predicts that CatSper is the main Ca2+ channel in the regulation of sea urchin sperm motility. Jesús Espinal-Enríquez, et al. Sci Rep. 2017;7:4236. PMC5484689, Figure 3
Pathway figure: Network representation of the signaling pathway with CatSper channel as the only source of intracellular Ca 2+ concentration
